Reaction: dTDP-beta-L-rhamnose (MNXM1106112) + alpha-D-Galactosyl-diphosphoundecaprenol (MNXM1371466) = dTDP (MNXM152) + 3 H(+) (MNXM1) + alpha-L-rhamnosyl-(1->3)-alpha-D-galactosyl-1-diphospho-di-trans,octa-cis-undecaprenol (MNXM7059)
Mass and charge balanced.

The same reaction in each source database:
- KEGG: alpha-D-Galactosyl-diphosphoundecaprenol + dTDP-L-rhamnose <=> alpha-L-Rhamnosyl-(1->3)-alpha-D-galactosyl-diphosphoundecaprenol + dTDP

Names: dTDP-L-rhamnose:alpha-D-galactosyl-diphosphoundecaprenol L-rhamnosyltransferase
EC numbers: 2.4.1.-
Source identifiers: KEGG R08857
MetaNetX MNXR150443
